VPS inhibitor protein A
KEGG ortholog K15476
Symbol: vipA

Pathways
- Legionellosis (map05134)

References
- Shin S and Roy CR. Host cell processes that influence the intracellular survival of Legionella pneumophila. Cell Microbiol 10:1209-20 (2008) doi:10.1111/j.1462-5822.2008.01145.x
- Ensminger AW and Isberg RR. Legionella pneumophila Dot/Icm translocated substrates: a sum of parts. Curr Opin Microbiol 12:67-73 (2009) doi:10.1016/j.mib.2008.12.004
- Hubber A and Roy CR. Modulation of host cell function by Legionella pneumophila type IV effectors. Annu Rev Cell Dev Biol 26:261-83 (2010) doi:10.1146/annurev-cellbio-100109-104034
